One subsystem of iCstr1197FB23 (BioModels MODEL2304270003), a genome-scale metabolic model of Corynebacterium striatum: 13 reactions and 18 genes.

- D-Glycerate 2-phosphate <-> H2O + Phosphoenolpyruvate in the default. Enolase (EC 4.2.1.11), encoded by I6J27_11505. Rhea 10164, 10165; KEGG R00658; MetaNetX MNXR97932.
- ADP + H+ + Phosphoenolpyruvate -> ATP + Pyruvate in the default. Pyruvate kinase (EC 2.7.1.40), encoded by I6J27_07625. Rhea 18157, 18158; KEGG R00200; MetaNetX MNXR103371.
- L-Lactate + NAD+ <-> H+ + NADH + Pyruvate in the default. L-lactate dehydrogenase (EC 1.1.1.27), encoded by I6J27_04060. Rhea 23444, 23445; KEGG R00703; MetaNetX MNXR101040.
- GTP + Oxaloacetate -> CO2 + GDP + Phosphoenolpyruvate in the default. Phosphoenolpyruvate carboxykinase (GTP) (EC 4.1.1.32), encoded by I6J27_04355. Rhea 10388, 10389; KEGG R00431; MetaNetX MNXR102487.
- D-Glycerate 2-phosphate <-> 3-Phospho-D-glycerate in the default. Phosphoglycerate mutase (EC 5.4.2.1, 5.4.2.11, 5.4.2.12), encoded by I6J27_00860 or I6J27_01005 or I6J27_04095 or I6J27_06365. Rhea 15901, 15902; KEGG R01518; MetaNetX MNXR102547.
- 3-Phospho-D-glycerate + ATP <-> 3-Phospho-D-glyceroyl phosphate + ADP in the default. Phosphoglycerate kinase (EC 2.7.2.3), encoded by I6J27_09855. Rhea 14801, 14802; KEGG R01512; MetaNetX MNXR102538.
- Glyceraldehyde 3-phosphate + NAD+ + Phosphate <-> 3-Phospho-D-glyceroyl phosphate + H+ + NADH in the default. Glyceraldehyde-3-phosphate dehydrogenase (EC 1.2.1.12, 1.2.1.59), encoded by I6J27_09860 or I6J27_11630. Rhea 10300, 10301; KEGG R01061; MetaNetX MNXR100040.
- Dihydroxyacetone phosphate <-> Glyceraldehyde 3-phosphate in the default. Triose-phosphate isomerase (EC 5.3.1.1), encoded by I6J27_09850. Rhea 18585, 18586; KEGG R01015; MetaNetX MNXR104918.
- Acetaldehyde + H+ + NADH <-> Ethanol + NAD+ in the default. Alcohol dehydrogenase  reverse rxn  acetaldehyde   ethanol (EC 1.1.1.1, 1.1.1.71), encoded by I6J27_08445 or I6J27_10435 or I6J27_11560. Rhea 25290, 25291; KEGG R00754; MetaNetX MNXR95725.
- Ethanol + NAD+ <-> Acetaldehyde + H+ + NADH in the default. Alcohol dehydrogenase (ethanol) (EC 1.1.1.1, 1.1.1.71), encoded by I6J27_11560. Rhea 25290, 25291; KEGG R00754; MetaNetX MNXR95725.
- Ethanol + NADP+ <-> Acetaldehyde + H+ + NADPH in the default. Alcohol dehydrogenase (ethanol, NADP) (EC 1.1.1.1, 1.1.1.184, 1.1.1.2, 1.1.1.21, 1.1.1.71), encoded by I6J27_10435. KEGG R00746; MetaNetX MNXR95726.
- Acetaldehyde + H2O + NAD+ -> Acetate + 2 H+ + NADH in the default. Aldehyde dehydrogenase (acetaldehyde, NAD) (EC 1.2.1.3, 1.2.1.5), encoded by I6J27_12855 or I6J27_03500 or I6J27_04585. Rhea 25294, 25295; KEGG R00710; MetaNetX MNXR95749.
- Acetaldehyde + H2O + NADP+ -> Acetate + 2 H+ + NADPH in the default. Aldehyde dehydrogenase (acetaldehyde, NADP) (EC 1.2.1.-, 1.2.1.4, 1.2.1.5), encoded by I6J27_03500 or I6J27_04585. Rhea 25298, 25299; KEGG R00711; MetaNetX MNXR95750.

Subsystem: Glycolysis / Gluconeogenesis